Causal activity model. Organism: Mus musculus.

1. activity of Kcnq2 [PMID 26312501]
   occurs in: dorsal cochlear nucleus [PMID 26312501]
   is causally upstream of or within response to auditory stimulus [PMID 26312501]
2. activity of Kcnq3 [PMID 26312501]
   occurs in: dorsal cochlear nucleus [PMID 26312501]
   is causally upstream of or within response to auditory stimulus [PMID 26312501]
3. activity of Kcnq2 [PMID 26312501]
   occurs in: dorsal cochlear nucleus [PMID 26312501]
   is causally upstream of or within potassium channel activity [PMID 26312501]
4. activity of Kcnq3 [PMID 26312501]
   occurs in: dorsal cochlear nucleus [PMID 26312501]
   is causally upstream of or within potassium channel activity [PMID 26312501]
5. activity of Kcnq2 [PMID 26312501]
   occurs in: dorsal cochlear nucleus [PMID 26312501]
   is causally upstream of or within action potential initiation [PMID 26312501]
6. activity of Kcnq3 [PMID 26312501]
   occurs in: dorsal cochlear nucleus [PMID 26312501]
   is causally upstream of or within action potential initiation [PMID 26312501]

Gene products: Kcnq2, Kcnq3

Model: Kcnq2, Kcnq3 mouse PMID:26312501